Regulated entity: OPTN
Type: protein
Organism: Homo sapiens
Identifier: Q96CV9
Protein name: Optineurin

Curated causal relations that act on it:
DCAF4 (DDB1- and CUL4-associated factor 4) up-regulates the activity of OPTN by binding.
  Evidence (PMID 32014991; Homo sapiens, HeLa cell): DCAF4-mediated ubiquitination of OPTN facilitates the degradation of DBR-exposed SOD1. OPTN is involved in degradation of DBR-exposed SOD1. These data demonstrate that DCAF4-including CRL4 complex mediates OPTN ubiquitination at lysine 501, and this ubiquitination is absent in the ALS-related OPTNmut.

PLK1 (Serine/threonine-protein kinase PLK1) up-regulates OPTN by phosphorylation at Ser177 (SSGSSEDsFVEIRMA).
  Evidence (PMID 22365832; Homo sapiens): Here we show that at mitotic entry, plk1 phosphorylates optineurin (optn) at serine 177 and that this dissociates optn from the golgi-localized gtpase rab8, inducing its translocation into the nucleus.

TBK1 (Serine/threonine-protein kinase TBK1) up-regulates the activity of OPTN by phosphorylation at Ser177 (SSGSSEDsFVEIRMA), Ser513 (FEDGGRQsLMEMQSR), Ser473 (AQMEVYCsDFHAERA).
  Evidence (PMID 26365381; Homo sapiens): Given that TBK1 can phosphorylate OPTN on S177, S473 and S513 in response to mitochondrial depolarization, we explored the function of these events in vivo. Phosphorylation of OPTN on S473 and S513 promotes TBK1 activation and recruitment of OPTN to depolarized mitochondria.

Cullin4-RBX1-DDB1 (complex: RBX1, CUL4A, DDB1, CRBN) up-regulates the activity of OPTN by polyubiquitination at Lys501 (LQLAVLLkENDAFED).
  Evidence (PMID 32014991; Homo sapiens, HeLa cell): DCAF4-mediated ubiquitination of OPTN facilitates the degradation of DBR-exposed SOD1. OPTN is involved in degradation of DBR-exposed SOD1. These data demonstrate that DCAF4-including CRL4 complex mediates OPTN ubiquitination at lysine 501, and this ubiquitination is absent in the ALS-related OPTNmut.

HACE1 (E3 ubiquitin-protein ligase HACE1) destabilizes OPTN by ubiquitination.
  Evidence (PMID 25026213; Homo sapiens): Here we report that tumor suppressor HACE1, a ubiquitin ligase, ubiquitylates OPTN and promotes its interaction with p62 and SQSTM1 to form the autophagy receptor complex, thus accelerating autophagic flux. Ubiquitylation of Autophagy Receptor Optineurin by HACE1 Activates Selective Autophagy for Tumor Suppression. HACE1 mediated K48 linked poly-Ub chains targets OPTN for autophagic degradation.